# dimB regulon

Organism: Dictyostelium discoideum
Source: Gene Ontology annotations (dictyBase)

Targets (1):
- ecmB (P11976), extracellular matrix protein ST310: target of transcription cis-regulatory region binding, direct assay, during or as part of response to differentiation-inducing factor 1, PMID 21458438

Regulator gene: DDB_G0291372, hypothetical protein
